Organism: Homo sapiens

Regulation collected from pathway and interaction resources:
KISS1 (Metastasis-suppressor KiSS-1) activates [this gene product] [CellChatDB, CellPhoneDB, CellTalkDB, Fantom5, Guide2Pharma, HPMR, HPRD, ICELLNET, KEGG, KEGG-MEDICUS, Ramilowski2015, SIGNOR, STRING, Wang, connectomeDB2020, iTALK, scConnect; PMID 11385580, 11457843, 12944565, 15665093]
AR (Androgen receptor) induces transcription of [this gene product] [TRRUST, DoRothEA confidence D; PMID 18331266]
RUNX2 (Runt-related transcription factor 2) induces transcription of [this gene product] [ExTRI, NTNU.Curated; PMID 18625716]
Binding partners, no direction known: [this gene product] [HINT, HPRD; PMID 11457843, 12879005, 12944565]; PPP2CA [DOMINO, Lit-BM-17; PMID 18977201]

Intercellular roles and location: cell surface, extracellular, intracellular, plasma membrane, plasma membrane transmembrane, receptor, transmembrane

Target: KISS1R
Identifier: Q969F8
Protein name: KiSS-1 receptor